Targeting autophagy regulation in NLRP3 inflammasome-mediated lung inflammation in COVID-19
Targeting autophagy regulation in NLRP3 inflammasome-mediated lung inflammation in COVID-19. Yuan-Yuan Yong, et al. Clin Immunol. 2022 Aug 6 ;244:109093-109093. PMC9356669, F6

Targeting the regulation of inflammatory immune responses using autophagy modulators at different stages of COVID-19. COVID-19 is divided into 3 stages, including the incubation, early and mild stage (81%), severe stage (14%), and critical and deceased stage (5%). The typical symptoms of COVID-19 are fever, dry cough, and fatigue, and in more severe cases, breathing difficulties can occur. During the early phases of COVID-19, induction of the type I IFN response is essential in limiting viral replication and modulating the innate and adaptive immune responses. Upon entry into host cells via TMPRSS2 and ACE2 during the incubation, early, and mild stages, SARS-CoV-2 is sensed by the endosomal single-stranded (ss)RNA sensors TLR7/8 and the cytosolic double-stranded (ds)RNA sensor RIG-I/MDA-5. Then, these sensors recruit adaptor proteins, including MyD88 and MAVS, which leads to the activation of the transcription factors IRF3/7 and the subsequent production of type I interferons (IFN-α/β). IFN-α/β bind to their receptor to activate the JAK-STAT signaling pathway, which leads to the formation of the STAT1–2-IRF9 complex and the subsequent induction of antiviral ISGs, such as RNase L. In addition, treatment with autophagy inhibitors, such as CQ/HCQ, can inhibit the binding of SARS-CoV-2 with ACE2 by interfering with terminal N-glycosylation, as well as the endocytosis of SARS-CoV-2 and viral genome release, which ultimately reduces SARS-CoV-2 infection and increases the antiviral immune response of COVID-19. When COVID-19 enters the severe or critical and deceased stage, OXPLs accumulate in infected lungs and activate macrophages through the TLR4-TRAF6-NF-κB pathway. In addition, the virus in the endosome activates the TLR7-IRAK4 pathway, which promotes the activation of the TRAF6-NF-κB pathway and releases many inflammatory cytokines, including IL-2, IL-6, IL-7, IL-1β, IL-10, and TNF-α. Meanwhile, the NLRP3 inflammasome is activated by the virus and ROS generated from damaged mitochondria, as well as other DAMPs, leading to the release of a large number of cytokines, including IL-1β and IL-18, which ultimately induce cell pyroptosis. Under the condition of a proinflammatory response in M1 macrophages, treatment with autophagy enhancers inhibits the activation of the NLRP3 inflammasome, reduces the production of cytokines and maintains the homeostasis and survival of macrophages.

Possible Homo sapiens genes, matched automatically to the figure's text: IRF9, ACE2, TMPRSS2, IRF7, MAVS, IRF3, TLR8, TLR7, TLR4, TRAF6, NLRP3
Possible Mus musculus genes, matched automatically to the figure's text: Irf9, Ace2, Tmprss2, Irf7, Mavs, Irf3, Ifna, Tlr8, Tlr7, Tlr4, Traf6, Nlrp3
